A KEGG ortholog group

## Pathways
MAPK signaling pathway (map04010)
Cytokine-cytokine receptor interaction (map04060)
NF-kappa B signaling pathway (map04064)
Osteoclast differentiation (map04380)
Hematopoietic cell lineage (map04640)
Th17 cell differentiation (map04659)
Inflammatory mediator regulation of TRP channels (map04750)
Pathogenic Escherichia coli infection (map05130)
Shigellosis (map05131)
Amoebiasis (map05146)
Human cytomegalovirus infection (map05163)
Human T-cell leukemia virus 1 infection (map05166)
Fluid shear stress and atherosclerosis (map05418)

## Diseases
Chronic recurrent multifocal osteomyelitis (H01117)

## Functional classification
KEGG Orthology (KO) > Brite Hierarchies > Protein families: signaling and cellular processes > Cytokine receptors
KEGG Orthology (KO) > Brite Hierarchies > Protein families: signaling and cellular processes > CD molecules
Cytokine receptors > Interleukin receptor families > IL1 receptor family
CD molecules > Proteins

Name of this ortholog: interleukin 1 receptor type I
KEGG ortholog K04386
Symbol: IL1R1, CD121a

## Genes in model organisms
Homo sapiens (human): IL1R1
Mus musculus (house mouse): Il1r1
Rattus norvegicus (rat): Il1r1
Danio rerio (zebrafish): zmp:0000000936, il1rl2

## Cross-references
GO: 0004909

## References
Chua AO and Gubler U. Sequence of the cDNA for the human fibroblast type interleukin-1 receptor. Nucleic Acids Res 17:10114 (1989) PMID:2532321
Slack JL et al. Identification of two major sites in the type I interleukin-1 receptor cytoplasmic region responsible for coupling to pro-inflammatory signaling pathways. J Biol Chem 275:4670-8 (2000) doi:10.1074/jbc.275.7.4670
